BIN1 (bridging integrator 1)
Homo sapiens, OmniPath curated transcription factor targets

Targets, with the resources that list them (1):
- MYC (MYC proto-oncogene, bHLH transcription factor): TRRUST; PMID 9797456
